Junb (MGI:MGI:96647)
Organism: Mus musculus
Type: Gene Ontology causal activity model

Annotated activities:
- Junb has DNA binding [direct assay: PMID 12220541]
- Junb has RNA polymerase II transcription regulatory region sequence-specific DNA binding [direct assay: PMID 19289495]
- Junb acts causally upstream of or within decidualization [mutant phenotype: PMID 10022836]
- Junb acts causally upstream of or within osteoclast differentiation [mutant phenotype: PMID 14769860]
- Junb acts causally upstream of or within osteoblast differentiation [mutant phenotype: PMID 14769860]
- Junb acts causally upstream of or within embryonic process involved in female pregnancy [mutant phenotype: PMID 10022836]
- Junb acts causally upstream of or within in utero embryonic development [mutant phenotype: PMID 10022836]
- Junb acts causally upstream of or within trophectodermal cell differentiation (occurs in trophectoderm; results in acquisition of features of trophoblast cell) [mutant phenotype: PMID 10022836]
- Junb acts causally upstream of or within labyrinthine layer blood vessel development (results in development of extraembryonic vascular system) [mutant phenotype: PMID 10022836]
- Junb acts causally upstream of or within trophectodermal cell differentiation (results in acquisition of features of trophoblast cell) [direct assay: PMID 11456449]
- Junb acts causally upstream of or within osteoblast proliferation (occurs in chondrocranium; acts on population of osteoclast) [mutant phenotype: PMID 14769860]
- Junb acts causally upstream of or within regulation of DNA-templated transcription [direct assay: PMID 11818961]
- Junb acts causally upstream of or within cellular response to calcium ion (occurs in keratinocyte; occurs in epidermis) [direct assay: PMID 19303854]
- Junb acts causally upstream of or within regulation of cell cycle [direct assay: PMID 11818961]
- Junb acts causally upstream of or within positive regulation of cell differentiation [direct assay: PMID 11456449]
- Junb acts causally upstream of or within vasculogenesis (occurs in extraembryonic vascular system) [mutant phenotype: PMID 10022836]